Curated chemical-gene interactions, Comparative Toxicogenomics Database
Organism: Cricetulus griseus

The compound results in increased methylation of gene:
- TK1 (PMID 8464912)

Interactions in context:
- [Decitabine results in decreased methylation of TK1 gene modified form] which affects the susceptibility to the compound (PMID 8464912)
- TK1 gene modified form results in decreased metabolism of the compound (PMID 8464912)
- TK1 gene modified form results in decreased susceptibility to the compound (PMID 8464912)

Compound: Zidovudine (MeSH D015215)
